OptFlux repository model GSMN-TB: genome-scale metabolic model of Mycobacterium tuberculosis H37Rv

The model has 856 reactions, 745 metabolites and 728 genes. Metabolites by compartment: cytosol 645, extra_organism 100.
The model file names no subsystems; reactions are grouped by the subsystem or pathway that their identifiers have in BiGG, VMH, KEGG or MetaCyc, so a group may be only a fragment of its pathway.

Subsystems (reactions, genes):
- Reactions with no subsystem: 723, 707
- Transport: 131, 21
- Fatty acid biosynthesis: 1, 0
- Cell Wall/Membrane/Envelope Metabolism: 1, 0

Biomass reaction BIOMASSe: 0.214 Protein + 0.036 RNA + 0.022 DNA + 0.05 SMALLMOLECULES + 0.006 PE + 0.016 TAGbio + 0.04 PIMS + 0.186 LAM + 0.208 MAPC + 0.035 P-L-GLX + 47 ATP => BIOMASS + 47 ADP + 47 PI